Relations of Homo sapiens RWDD2B in Comparative Toxicogenomics Database, through Pathway Commons
Pathway Commons computed the links between genes from records about chemicals. Many just mean that two genes share a chemical or a treatment in the cited papers.

RWDD2B has its state changed by AQP7 [PMID 11972053, 32406909]; AQP9 [PMID 11972053, 19341753, 32406909]; AS3MT [PMID 28537708, 32406909]; CTSL [PMID 23968587, 32406909]; GSTO1 [PMID 16930657, 32406909]; PNP [PMID 12928150, 19248796, 32406909]; SLCO1B1 [PMID 16479312, 32406909].
RWDD2B is affected by FR900359 [PMID 37730182]; Lactic Acid [PMID 30851411]; arsenite(3-) [PMID 32406909]; benzo[a]pyrene [PMID 21632981, 27901495]; cisplatin [PMID 27392435]; cobalt dichloride [PMID 19320972]; copper(II) sulfate [PMID 19549813]; cyclosporin A [PMID 25562108]; doxorubicin [PMID 29803840]; methylarsonous acid [PMID 24625837]; prothioconazole [PMID 35048155]; quercetin [PMID 21632981]; silicon dioxide [PMID 25351596]; sodium dodecyl sulfate [PMID 31734321]; testosterone [PMID 33359661]; urethane [PMID 28818685]; valproic acid [PMID 21427059, 29154799].
RWDD2B is in a complex with G3BP1.